acyl carrier protein metabolism

4 reactions in ModelSEED biochemistry, ordered through shared intermediates.

1. [Acyl-carrier-protein] 4'-pantetheine-phosphohydrolase (rxn06022): H2O + ACP <=> 2 H+ + Phosphopantetheine + apo-ACP. EC 3.1.4.14
2. CoA:apo-[acyl-carrier-protein] pantetheinephosphotransferase (rxn06023): CoA + apo-ACP <=> Adenosine 3-5-bisphosphate + ACP. EC 2.7.8.-, 2.7.8.7
3. unnamed reaction (rxn42581): H2O + ACP <=> H+ + Phosphopantetheine + Myosin light chain. EC 3.1.4.14
4. unnamed reaction (rxn40782): CoA + Myosin light chain <=> Adenosine 3-5-bisphosphate + H+ + ACP. EC 2.7.8.7

Classes: Interconversions; Activation/Inactivation/Interconversion; Cofactor, Prosthetic Group, Electron Carrier, and Vitamin Biosynthesis

Contains: acyl carrier protein activation